Pathway figure: Working model that describes the relationship between sphinganine metabolism, polarized membrane traffic from SAC, and apical PM biogenesis in response to cAMP/PKA signaling in HepG2 cells
Paper: Polarized Membrane Traffic and Cell Polarity Development Is Dependent on Dihydroceramide Synthase-Regulated Sphinganine Turnover. Sven C.D. van IJzendoorn, et al. Mol Biol Cell. 2004 Sep;15(9):4115-4124. PMC515345, F8
Candidate Homo sapiens genes, from OCR of the figure and alias matching: ADCY10, PRKAR2B, PRKAR1A, PRKACG, PRKACA, PRKAR1B, PRKAR2A, PRKACB

Caption: Working model that describes the relationship between sphinganine metabolism, polarized membrane traffic from SAC, and apical PM biogenesis in response to cAMP/PKA signaling in HepG2 cells. First, cAMP/PKA signaling reorganizes polarized membrane traffic from the SAC, which includes the rerouting of a fluorescent lipid probe from a basolateral direction into the transcytotic pathway, leading to the apical surface. Activation of this pathway is crucial for cAMP/PKA-stimulated polarity development. cAMP/PKA signaling also increases the activity of dihydroceramide synthase, thereby stimulating the turnover of sphinganine. The inability to turn over sphinganine and the consequent accumulation of free sphinganine inhibits cAMP/PKA-induced activation of the apical PM directed traffic route from SAC and, hence, polarity development.
